Organism: Escherichia coli K-12
EC: 3.1.3.11
Copies in the complex: 2

Reactions catalysed
Fructose 6-phosphate + Phosphate => Fructose 1,6-bisphosphate + Water

Function
Involved in glycerol metabolic process. Specific function unknown.

Enzyme or complex: fructose-1,6-bisphosphatase (Uncharacterized protein yggF, yggF, UniProt P21437)